MNXR178984: TRANS-RXNAVI-26732.ce.brachyexp.CPD0-1051_CPD0-1051

Reaction: H(+) (MNXM1) [side 1] + ADP (MNXM40333) [side 1] + octyl alpha-D-galactopyranoside (MNXM521805) [side 1] + phosphate (MNXM9) [side 1] = ATP (MNXM3) [side 1] + octyl alpha-D-galactopyranoside (MNXM521805) [side 2] + H2O (WATER) [side 1]
Mass and charge balanced. Transport between compartments.
Compounds:
- H(+) (MNXM1; mnx:PROTON), H, charge 1, SMILES [H+]
- ADP (MNXM40333; chebi:456216), C10H12N5O10P2, charge -3, SMILES NC1=NC=NC2=C1N=CN2[C@@H]1O[C@H](COP(=O)([O-])OP(=O)([O-])[O-])[C@@H](O)[C@H]1O
- octyl alpha-D-galactopyranoside (MNXM521805; metacycM:CPD0-1051), C14H28O6, charge 0, SMILES CCCCCCCCO[C@H]1O[C@H](CO)[C@H](O)[C@H](O)[C@H]1O
- phosphate (MNXM9; chebi:43474), HO4P, charge -2, SMILES [H]OP(=O)([O-])[O-]
- ATP (MNXM3; chebi:30616), C10H12N5O13P3, charge -4, SMILES NC1=NC=NC2=C1N=CN2[C@@H]1O[C@H](COP(=O)([O-])OP(=O)([O-])OP(=O)([O-])[O-])[C@@H](O)[C@H]1O
- H2O (WATER; mnx:WATER), H2O, charge 0, SMILES [H]O[H]

The same reaction in each source database:
- ModelSEED rxn29764 (TRANS-RXNAVI-26732.ce.brachyexp.CPD0-1051_CPD0-1051): H2O [inside] + ATP [inside] + Galp-alpha-octyl [outside] = ADP [inside] + Phosphate [inside] + H+ [inside] + Galp-alpha-octyl [inside]
